Type: protein
Organism: Homo sapiens

Curated causal relations that act on it:
- PTPN11 (Tyrosine-protein phosphatase non-receptor type 11) up-regulates [this protein] by dephosphorylation; target modified by phosphorylation:Tyr628.
  Evidence (PMID 9162089; Homo sapiens): Shp2 is thought to act as a positive mediator of growth factor signals.. Hp2 could act as an adaptor between the activated c and grb2, thus leading to activation of the ras/mitogen-activated protein kinase pathway, known to be activated by il-3
- BCR-ABL (fusion protein) up-regulates the activity of [this protein] by phosphorylation.
  Evidence (PMID 8758906; Homo sapiens, M-07E cell): We demonstrated that Bcr-Abl co-immunoprecipitates with, and constitutively phosphorylates, the common βc,subunit of the interleukin 3 and granulocyte/macrophage-colony stimulating factor receptors.We demonstrate that Bcr-Abl interacts with the common βc subunit of the IL-3 family of receptors and phosphorylates it on tyrosine.
- PTPN6 (Tyrosine-protein phosphatase non-receptor type 6) down-regulates [this protein] by dephosphorylation at Tyr628 (PPPGSLEyLCLPAGG).
  Evidence (PMID 11812650; Homo sapiens): However, inhibition of shp2 binding to betac, did not prevent tyrosine phosphorylation of shp2. Interestingly, this same phosphopeptide served as a substrate for the tyrosine phosphatase activity of both shp1 and shp2.
  Evidence (PMID 9162089; Homo sapiens): However, inhibition of shp2 binding to betac, did not prevent tyrosine phosphorylation of shp2. Interestingly, this same phosphopeptide served as a substrate for the tyrosine phosphatase activity of both shp1 and shp2.

Regulated entity: CSF2RB
Identifier: P32927
Protein name: Cytokine receptor common subunit beta